INP54 (SGD:S000005426)
Organism: Saccharomyces cerevisiae S288C
Type: Gene Ontology causal activity model

Annotated activities:
- INP54 acts in phosphatidylinositol dephosphorylation [PMID 10660045]
- INP54 has phosphatidylinositol-4,5-bisphosphate 5-phosphatase activity [PMID 10660045]
Other statements:
- INP54 (located in endoplasmic reticulum) [PMID 11116155]
- INP54 (located in fungal-type vacuole membrane) [PMID 26928762]